pbx2 (ZFIN:ZDB-GENE-000405-5)
GO-CAM causal activity model. Organism: Danio rerio.

Annotated activities:
- pbx2 acts causally upstream of or within heart morphogenesis [genetic interaction: PMID 19607825]
- pbx2 acts causally upstream of or within brain development [mutant phenotype: PMID 12431378]
- pbx2 acts causally upstream of or within embryonic retina morphogenesis in camera-type eye [genetic interaction: PMID 17634100]
- pbx2 acts causally upstream of or within midbrain development [genetic interaction: PMID 17634100]
- pbx2 acts causally upstream of or within cardiac muscle cell differentiation [genetic interaction: PMID 19607825]
- pbx2 acts causally upstream of or within skeletal muscle fiber development [genetic interaction: PMID 17699609]